tRNA Modification (Bacteria) in Methanococcus maripaludis
Subsystem of Richards2016 - Genome-scale metabolic reconstruction of Methanococcus maripaludis (iMR539) (BioModels BIOMD0000001099), a genome-scale metabolic model of Methanococcus maripaludis. It holds 2 reactions and 3 genes.

reaction | equation | compartment | EC | gene rule | PMID
rxn00776[c0]: Uracil hydro-lyase (adding D-ribose 5-phosphate) | ribose-5-phosphate + Uracil → H2O + Pseudouridine 5'-phosphate | cytosol | 4.2.1.70 | MMP0268 | -
rxn13784[c0]: RNA transcription | → RNA transcription | cytosol | - | MMP1526 and MMP0323 | -

Genes: MMP0268, MMP1526, MMP0323